MNXR149454: reaction in the MetaNetX namespace

Reaction: 5'-deoxyadenosine + H(+) + Mg-13(1)-hydroxyprotoporphyrin 13-monomethyl ester + L-methionine = S-adenosyl-L-methionine + magnesium-protoporphyrin IX 13-monomethyl ester + H2O
Mass and charge balanced.
Compounds:
- 5'-deoxyadenosine (MNXM1103313; chebi:17319), C10H13N5O3, charge 0, SMILES C[C@H]1O[C@@H](N2C=NC3=C2N=CN=C3N)[C@H](O)[C@@H]1O
- H(+) (MNXM1; mnx:PROTON), H, charge 1, SMILES [H+]
- Mg-13(1)-hydroxyprotoporphyrin 13-monomethyl ester (MNXM60922; chebi:60489), C35H33MgN4O5, charge -1, SMILES C=CC1=C(C)C2=CC3=[N+]4C(=CC5=C(C(O)CC(=O)OC)C(C)=C6C=C7C(C=C)=C(C)C8=[N+]7[Mg-2]4(N2C1=C8)N65)C(CCC(=O)[O-])=C3C
- L-methionine (MNXM738804; chebi:57844), C5H11NO2S, charge 0, SMILES CSCC[C@H]([NH3+])C(=O)[O-]
- S-adenosyl-L-methionine (MNXM1363767; chebi:59789), C15H23N6O5S, charge 1, SMILES C[S+](CC[C@H]([NH3+])C(=O)[O-])C[C@H]1O[C@@H](N2C=NC3=C2N=CN=C3N)[C@H](O)[C@@H]1O
- magnesium-protoporphyrin IX 13-monomethyl ester (MNXM741293; metacycM:MG-PROTOPORPHYRIN-MONOMETHYL-ESTER), C35H33MgN4O4, charge -1, SMILES C=CC1=C(C)C2=CC3=C(C=C)C(C)=C4C=C5C(C)=C(CCC(=O)[O-])C6=N5~[Mg]5(N7C(=CC1=N2~5)C(C)=C(CCC(=O)OC)C7=C6)N43
- H2O (WATER; mnx:WATER), H2O, charge 0, SMILES [H]O[H]

The same reaction in each source database:
- MetaCyc RXN-8797: S-adenosyl-L-methionine + magnesium-protoporphyrin IX 13-monomethyl ester + H2O => 131-hydroxy-magnesium-protoporphyrin IX 13-monomethyl ester + 5'-deoxyadenosine + L-methionine + H+
